an amide (cpd44767) in ModelSEED biochemistry

formula CNOR3, charge 0; SMILES *C(=O)N(*)*

MetaCyc Amides

Formed in:
- an amide [inside] <=> an amide [outside] (rxn58659)